MNXR106155: Resistance-Nodulation-Cell Division (RND)

Reaction: hydrogencarbonate [side 1] + 2,4-dinitrophenyl-S-glutathione [side 1] + prostaglandin A1 [side 2] = hydrogencarbonate [side 2] + 2,4-dinitrophenyl-S-glutathione [side 2] + prostaglandin A1 [side 1]
Mass and charge balanced. Transport between compartments.
Compounds:
- hydrogencarbonate (MNXM1094693; chebi:17544), CHO3, charge -1, SMILES [H]OC(=O)[O-]
- 2,4-dinitrophenyl-S-glutathione (MNXM1101886; chebi:133977), C16H18N5O10S, charge -1, SMILES [NH3+][C@@H](CCC(=O)N[C@@H](CSC1=C([N+](=O)[O-])C=C([N+](=O)[O-])C=C1)C(=O)NCC(=O)[O-])C(=O)[O-]
- prostaglandin A1 (MNXM1108266; chebi:57398), C20H31O4, charge -1, SMILES CCCCC[C@H](O)/C=C/[C@H]1C=CC(=O)[C@@H]1CCCCCCC(=O)[O-]
EC numbers: 2.A.60.1.5

The same reaction in each source database:
- BiGG r2258 (Resistance-Nodulation-Cell Division (RND)): Bicarbonate [extracellular] + S-glutathionyl-2-4-dinitrobenzene [extracellular] + Prostaglandin A1(1-) [cytosol] = Bicarbonate [cytosol] + S-glutathionyl-2-4-dinitrobenzene [cytosol] + Prostaglandin A1(1-) [extracellular]
- VMH r2258: Bicarbonate [cytosol] + 1-(S-Glutathionyl)-2,4-Dinitrobenzene [cytosol] + prostaglandin A1(1-) [extracellular] => Bicarbonate [extracellular] + 1-(S-Glutathionyl)-2,4-Dinitrobenzene [extracellular] + prostaglandin A1(1-) [cytosol]
